L-ascorbate biosynthesis via UDP-alpha-D-glucuronate pathway in Scyliorhinus torazame (Cloudy catshark) (Catulus torazame)

Class: Cofactor biosynthesis

Sub-pathway: L-ascorbate from UDP-alpha-D-glucuronate
Step 4 of 4: L-gulonolactone oxidase, gene GULO, UniProt Q90YK3, EC 1.1.3.8
  L-gulono-1,4-lactone + O2 = L-ascorbate + H2O2 + H(+) [RHEA:32363]
  Cofactors: FAD
  Location: Microsome membrane; Single-pass membrane protein. Endoplasmic reticulum membrane; Single-pass membrane protein
  Function: Oxidizes L-gulono-1,4-lactone to hydrogen peroxide and L-xylo-hexulonolactone which spontaneously isomerizes to L-ascorbate.
